Curated chemical-gene interactions, Comparative Toxicogenomics Database
Organism: Mus musculus

Effects on cell and tissue processes:
- the compound inhibits the reaction [Vitamin A results in increased positive regulation of retinoic acid receptor signaling pathway], in Embryo, Mammalian, Fibroblasts, Cell Line (PMID 26820057)

Compound: N(2)-(2-aminocyclohexyl)-N(6)-(3-chlorophenyl)-9-ethyl-9H-purine-2,6-diamine (MeSH C469937)
